Ligand: Pcdhgc3
Organism: Mus musculus

Receptors in cell-cell communication lists:
- Pcdhgc3: listed by CellChatDB v2, ConnectomeDB2025; PCDH signalling; cell-cell contact; PMID 35253643, 32694982, 20679223, 25171406
- Ntrk1 (High affinity nerve growth factor receptor): listed by NicheNet v1; predicted